Automatic matches of the figure's words to Homo sapiens gene names (unchecked): MAVS, IRF7, IRF3

Caption: Mitochondrial antiviral response. The recognition of viral nucleic acids involves mitochondria and intact membrane potential (ψm). RIG-I and MDA5 recognize cytoplasmic viral nucleic acids, leading to the oligomerization of MAVS. MAVS then sets in motion a signaling pathway that eventually leads to the phosphorylation (*P) of IRF3/7 with subsequent induction of IFNα to offer antiviral cellular protection. RIG-I = retinoic acid inducible gene I, MDA5 = melanoma differentiation-associated protein 5, MAVS = mitochondrial antiviral-signaling protein, TRAFs = TNF receptor associated factors, TBK1 = TANK binding kinase 1, IKKε = inhibitor of nuclear factor kappa-B kinase subunit epsilon, IRF 3 = interferon response factor 3, IRF 7 = interferon response factor 7, INFα = interferon alpha.
Paper: Mitochondrial Dysfunction and the Aging Immune System. Peter J. McGuire. Biology (Basel). 2019 Jun;8(2):26. PMC6627503, Figure 2
Pathway figure: Mitochondrial antiviral response
